Curated chemical-gene interactions, Comparative Toxicogenomics Database
Organism: Pseudopleuronectes americanus

Interactions in context:
- SLC13A3 protein affects the localization of the compound (PMID 12397032)

Compound: Succimer (MeSH D004113)
